MNXR204253: reaction in the MetaNetX namespace

Reaction: Arginyl-Phenylalanine-Arginine (MNXM1560565) + 2 H2O (WATER) = 2 L-arginine (MNXM739527) + L-phenylalanine (MNXM741664)
Mass and charge balanced.

The same reaction in each source database:
- VMH ARGPHEARGr: 2 Water + Arginyl-Phenylalanine-Arginine => 2 L-arginine + L-phenylalanine
